Organism: Bos taurus
Type: enzyme
General function: Involved in chromatin modification
Specific function: Involved in transcriptional activation and repression of select genes by chromatin remodeling (alteration of DNA-nucleosome topology). Component of SWI/SNF chromatin remodeling complexes that carry out key enzymatic activities, changing chromatin structure by altering DNA-histone contacts within a nucleosome in an ATP-dependent manner (By similarity). Belongs to the neural progenitors-specific chromatin remodeling complex (npBAF complex) and the neuron-specific chromatin remodeling complex (nBAF complex). During neural development a switch from a stem/progenitor to a postmitotic chromatin remodeling mechanism occurs as neurons exit the cell cycle and become committed to their adult state. The transition from proliferating neural stem/progenitor cells to postmitotic neurons requires a switch in subunit composition of the npBAF and nBAF complexes. As neural progenitors exit mitosis and differentiate into neurons, npBAF complexes which contain ACTL6A/BAF53A and PHF10/BAF45A, are exchanged for homologous alternative ACTL6B/BAF53B and DPF1/BAF45B or DPF3/BAF45C subunits in neuron-specific complexes (nBAF). The npBAF complex is essential for the self-renewal/proliferative capacity of the multipotent neural stem cells. The nBAF complex along with CREST plays a role regulating the activity of genes essential for dendrite growth (By similarity). Has a strong influence on vitamin D-mediated transcriptional activity from an enhancer vitamin D receptor element (VDRE). May be a link between mammalian SWI-SNF-like chromatin remodeling complexes and the vitamin D receptor (VDR) heterodimer. Mediates critical interactions between nuclear receptors and the BRG1/SMARCA4 chromatin-remodeling complex for transactivation (By similarity).

## Associated metabolites
24,25-Dihydroxyvitamin D

Protein: SWI/SNF-related matrix-associated actin-dependent regulator of chromatin subfamily D member 1 (gene SMARCD1, UniProt Q2TBN1, BMDBP02575)